Transcription factor: ATF2 (activating transcription factor 2)
Species: Homo sapiens
Database: OmniPath curated transcription factor targets

Targets, with the resources that list them (44):
- TNF (tumor necrosis factor): CollecTRI, CytReg, DoRothEA, ExTRI, RegNetwork, TRED, TRRUST; PMID 10318823, 10688670, 10748079, 10913190, 10954918, 11490006, 12509451, 15356147 and 7 more
- CCND1 (cyclin D1): CollecTRI, DoRothEA, ExTRI, KEGG, NTNU.Curated, RegNetwork, TRED, TRRUST; PMID 10066798, 10464245, 10500157, 10915780, 11410592, 11739785, 11850817, 15314161 and 3 more
- IFNB1 (interferon beta 1): CollecTRI, CytReg, DoRothEA, ExTRI, RegNetwork, TRED, TRRUST; PMID 10848607, 16641293, 17496231, 18272195, 20048166, 22065573, 7972056
- RELA (RELA proto-oncogene, NF-kB subunit): CollecTRI, DoRothEA, TRRUST; PMID 21350211
- DUSP10 (dual specificity phosphatase 10): CollecTRI, DoRothEA, GEREDB, HOCOMOCO, ReMap, TRRUST; PMID 17681939
- CYP11B1 (cytochrome P450 family 11 subfamily B member 1): CollecTRI, DoRothEA, KEGG, RegNetwork, TRED, TRRUST; PMID 11014212, 11196473
- RB1CC1 (RB1 inducible coiled-coil 1): PAZAR; PMID 15618023
- PLAU (plasminogen activator, urokinase): CollecTRI, DoRothEA, TRRUST; PMID 10454570
- YTHDC2 (YTH N6-methyladenosine RNA binding protein C2): CollecTRI, ExTRI, NTNU.Curated, SIGNOR; PMID 24269672
- RETN (resistin): CollecTRI, DoRothEA, ExTRI, NTNU.Curated, TRRUST; PMID 20360975
- RB1 (RB transcriptional corepressor 1): ARACNe-GTEx, CollecTRI, DoRothEA, DoRothEA-A, FANTOM4, GEREDB, ORegAnno, RegNetwork, TRED; PMID 15618023, 18638549
- TGFB2 (transforming growth factor beta 2): CollecTRI, CytReg, DoRothEA, ExTRI, NTNU.Curated, RegNetwork, TRED, TRRUST; PMID 1400310, 26225425, 8119953
- DUSP1 (dual specificity phosphatase 1): CollecTRI, DoRothEA, ExTRI, GEREDB, HOCOMOCO, IntAct, TRRUST; PMID 17681939, 20702711, 24126911
- APOC3 (apolipoprotein C3): CollecTRI, DoRothEA, ExTRI, GEREDB, RegNetwork, TRED, TRRUST; PMID 9760243
- NOS3 (nitric oxide synthase 3): CollecTRI, DoRothEA, DoRothEA-A, ExTRI, HTRI, HTRIdb, TRRUST; PMID 16497991
- PCK2 (phosphoenolpyruvate carboxykinase 2, mitochondrial): CollecTRI, DoRothEA, KEGG, TRRUST; PMID 11042264
- IFNG (interferon gamma): CollecTRI, CytReg, DoRothEA, DoRothEA-A, ExTRI, HTRI, HTRIdb, NTNU.Curated, RegNetwork, TRED, TRRUST; PMID 12836278, 18641343, 20006311, 20304822
- MMP2 (matrix metallopeptidase 2): CollecTRI, DoRothEA, ExTRI, GEREDB, TFe, TRRUST; PMID 17079470, 17258390
- PCK1 (phosphoenolpyruvate carboxykinase 1): CollecTRI, DoRothEA, ExTRI, GEREDB, KEGG, RegNetwork, TRED, TRRUST; PMID 11042264, 12453892, 15907483, 17314398, 9712902
- ATF3 (activating transcription factor 3): CollecTRI, DoRothEA, DoRothEA-A, ExTRI, GEREDB, HTRI, HTRIdb, IntAct, NTNU.Curated, RegNetwork, TRED, TRRUST; PMID 10979959, 12833146, 18719024, 20581861, 8576171
- FASLG (Fas ligand): CollecTRI, CytReg, DoRothEA, ExTRI, NTNU.Curated, TRRUST; PMID 12751796, 15546613, 15833826, 19670268, 9710625
- FAS (Fas cell surface death receptor): CollecTRI, DoRothEA, GEREDB, TRRUST; PMID 15833826, 19670268, 19720122, 19944115, 20580678
- FN1 (fibronectin 1): CollecTRI, DoRothEA, ExTRI, HOCOMOCO, NTNU.Curated, RegNetwork, TRED, TRRUST; PMID 10471826, 21479385, 8335091, 8703044, 9151819
- INS (insulin): CollecTRI, DoRothEA, ExTRI, KEGG, RegNetwork, TRED, TRRUST; PMID 10909971, 17337306, 21278380
- POU1F1 (POU class 1 homeobox 1): KEGG-MEDICUS
- EGR1 (early growth response 1): CollecTRI, DoRothEA, ExTRI, IntAct, KEGG-MEDICUS, NTNU.Curated; PMID 15640148
- MAP3K1 (mitogen-activated protein kinase kinase kinase 1): CollecTRI, DoRothEA, TRRUST; PMID 9710625
- CDKN1A (cyclin dependent kinase inhibitor 1A): CollecTRI, DoRothEA, ExTRI, KEGG, NTNU.Curated, RegNetwork, TRED, TRRUST; PMID 10506225, 23800081
- CEBPZ (CCAAT enhancer binding protein zeta): KEGG
- CXCL8 (C-X-C motif chemokine ligand 8): KEGG-MEDICUS
- PLAT (plasminogen activator, tissue type): CollecTRI, DoRothEA, ExTRI, RegNetwork, SIGNOR, TRED, TRRUST; PMID 11179965, 8647095
- ZNF516 (zinc finger protein 516): KEGG
- PTGS2 (prostaglandin-endoperoxide synthase 2): CollecTRI, DoRothEA, DoRothEA-A, ExTRI, HTRI, HTRIdb, NTNU.Curated, RegNetwork, TRED, TRRUST; PMID 11278336, 11901151, 12057991, 16007171, 17591797
- KAT5 (lysine acetyltransferase 5): TRRUST; PMID 18397884
- ITGB8 (integrin subunit beta 8): CollecTRI, DoRothEA, TRRUST; PMID 21878622
- ST3GAL5 (ST3 beta-galactoside alpha-2,3-sialyltransferase 5): CollecTRI, DoRothEA, SIGNOR, TRRUST; PMID 21699754
- SIRT4 (sirtuin 4): CollecTRI, SIGNOR; PMID 33861966
- PCNA (proliferating cell nuclear antigen): KEGG-MEDICUS
- POLB (DNA polymerase beta): CollecTRI, DoRothEA, ExTRI, SIGNOR, TRRUST; PMID 10518804, 12909347
- UCP1 (uncoupling protein 1): KEGG
- PPARGC1B (PPARG coactivator 1 beta): KEGG
- CYP11B2 (cytochrome P450 family 11 subfamily B member 2): CollecTRI, DoRothEA, KEGG, KEGG-MEDICUS, RegNetwork, TRED, TRRUST; PMID 11196473
- JUN (Jun proto-oncogene, AP-1 transcription factor subunit): CollecTRI, DoRothEA, ExTRI, NTNU.Curated, RegNetwork, TRED, TRRUST; PMID 10327051, 10366004, 11238729, 11736649, 12052888, 12751796, 12903123, 15068801 and 7 more
- IMPDH2 (inosine monophosphate dehydrogenase 2): CollecTRI, DoRothEA, GEREDB, RegNetwork, TRED, TRRUST; PMID 9278455
